Ortholog: glycerol 2-dehydrogenase (NADP+)
KEGG ortholog K18097
Symbol: GCY1
EC: 1.1.1.156

Reactions catalysed:
  Glycerol + NADP+ <=> Glycerone + NADPH + H+ (R01039)

Pathways:
  Glycerolipid metabolism (map00561)
  Metabolic pathways (map01100)
  Biosynthesis of secondary metabolites (map01110)

Functional classification:
  Enzymes > 1. Oxidoreductases > 1.1  Acting on the CH-OH group of donors > 1.1.1  With NAD+ or NADP+ as acceptor > 1.1.1.156  glycerol 2-dehydrogenase (NADP+)

Genes in model organisms:
  Saccharomyces cerevisiae (budding yeast): GCY1

Cross-references:
  COG: COG0656
  GO: 0047953

References:
  Chang Q et al. Functional studies of aldo-keto reductases in Saccharomyces cerevisiae. Biochim Biophys Acta 1773:321-9 (2007) doi:10.1016/j.bbamcr.2006.10.009
